dTDP-6-deoxy-D-xylo-4-hexulose 3,5 epimerase (EC 5.1.3.13): catalytic mechanism

dTDP-4-dehydrorhamnose 3,5-epimerase is the third enzyme in the biosynthetic pathway of dTDP-L-rhamnose, a saccharide required for the virulence of some pathogenic bacteria. The pathway does not exist in humans and therefore the enzymes in it are potential drug targets. The enzyme fold is unlike that of any other known epimerase and so represents a novel class of epimerase.
Reference protein: dTDP-4-dehydrorhamnose 3,5-epimerase, rmlC (Q9HU21) of Pseudomonas aeruginosa (strain ATCC 15692 / DSM 22644 / CIP 104116 / JCM 14847 / LMG 12228 / 1C / PRS 101 / PAO1)
Reaction: dTDP-4-dehydro-6-deoxy-alpha-D-glucose(2-) (CHEBI:57649) => dTDP-4-dehydro-beta-L-rhamnose(2-) (CHEBI:62830)

Mechanism proposal 1 (rating 3 of 3): The reaction is thought to be a novel one. His65 abstracts a proton from the acidic 5' position, accelerated by the electrostatic interaction with Glu171, to form the enolate-tautomer. Inorder for His65 to act as a general base in the following reaction steps the residue must be deprotonated. Tyr134 acts as a general base towards the C3' carbon in a stereo-selective manner. The second epimerisation is initiated by His65 at the C3' position. The enolate collapses with stereo-selective reprotonation of the C3' by Tyr134. The regeneration of the active site by reprotonation of Tyr134 and His65.
Step 1. His65 abstracts a proton from the acidic 5' position, accelerated by the electrostatic interaction with Asp171, to form the enolate-tautomer. Biochemical investigations suggest that epimerisation at the 5' centre occurs before that at the 3' centre [PMID:17046787].
Step 2. Inorder for His65 to act as a general base in the following reaction steps the residue must be deprotonated. Crystallography shows solvent molecules to be present within the active site [PMID:17046787]. Water may potentially act as a specific base, deprotonating His65 for the next round of catalysis.
Step 3. Tyr134 acts as a general base towards the C3' carbon in a stereo-selective manner. Solvent molecules within the active site have been shown to be involved in the stereo-selectve reprotonation stages, although mutagenesis and kinetics studies have shown Tyr134 to be crucial for catalyic activity [PMID:17046787].
Step 4. The second epimerisation is initiated by His65 at the C3' position. Inorder for the C3' proton to be made acidic enough to be removed, it must be orientated orthogonally to the carbonyl group. This is acheived by a ring inversion at the C4' carbonyl between step four and step five [PMID:17046787].
Step 5. The enolate collapses with stereo-selective reprotonation of the C3' by Tyr134.
Step 6. The regeneration of the active site by reprotonation of Tyr134 and His65.
Chemical components: inferred reaction step, overall product formed, native state of enzyme regenerated, intermediate collapse, assisted keto-enol tautomerisation, overall reactant used, intermediate formation, proton transfer
References: RmlC, the third enzyme of dTDP-L-rhamnose pathway, is a new class of epimerase. (PMID:10802738); RmlC, a C3′ and C5′ Carbohydrate Epimerase, Appears to Operate via an Intermediate with an Unusual Twist Boat Conformation (PMID:17046787); Tyl1a, a TDP-6-deoxy-D-xylo-4-hexulose 3,4-isomerase from Streptomyces fradiae: structure prediction, mutagenesis and solvent isotope incorporation experiments to investigate reaction mechanism. (PMID:18425854)

Catalytic residues:
- His62 (His65 in PDB 2ixj chain A, CATH 2.60.120.10): proton acceptor, proton donor
- Lys71 (Lys74 in PDB 2ixj chain A, CATH 2.60.120.10): electrostatic stabiliser
- Tyr131 (Tyr134 in PDB 2ixj chain A, CATH 2.60.120.10): proton acceptor, proton donor, proton relay
- Asp168 (Asp171 in PDB 2ixj chain A, CATH 2.60.120.10): electrostatic stabiliser, increase acidity, increase basicity
